MNXR199706: arachidonate 15-lipoxygenase

Reaction: (16S,17S)-epoxy-(4Z,7Z,10Z,12E,14E,19Z)-docosahexaenoic acid + H2O = H(+) + (17S)-hydroperoxy-(4Z,7Z,10Z,13Z,15E,19Z)-docosahexaenoate
Mass and charge balanced.
Compounds:
- (16S,17S)-epoxy-(4Z,7Z,10Z,12E,14E,19Z)-docosahexaenoic acid (MNXM1363829; chebi:140225), C22H30O3, charge 0, SMILES CC/C=C\C[C@@H]1O[C@H]1/C=C/C=C/C=C\C/C=C\C/C=C\CCC(=O)O
- H2O (WATER; mnx:WATER), H2O, charge 0, SMILES [H]O[H]
- H(+) (MNXM1; mnx:PROTON), H, charge 1, SMILES [H+]
- (17S)-hydroperoxy-(4Z,7Z,10Z,13Z,15E,19Z)-docosahexaenoate (MNXM33738; chebi:133795), C22H31O4, charge -1, SMILES CC/C=C\C[C@@H](/C=C/C=C\C/C=C\C/C=C\C/C=C\CCC(=O)[O-])OO
EC numbers: 1.13.11.33 (arachidonate 15-lipoxygenase)

The same reaction in each source database:
- MetaCyc RXN-23005: (17S)-HpDHA => (16S,17S)-epoxy-protectin + H2O
